# C5a-C6a:C1b+*-*+O6a:C1c+O5a-C1c+O6a
KEGG reaction class RC03236 (atom-type changes at the reaction centre, the different atoms and the matched atoms)

[Substrate-product pairs]
(S)-Lactate / 2,4-Diketo-3-deoxy-L-fuconate

[Reactions]
2,4-Diketo-3-deoxy-L-fuconate + H2O <=> (S)-Lactate + Pyruvate (R10691)

[Pathways]
Fructose and mannose metabolism (rn00051)
Metabolic pathways (rn01100)
Microbial metabolism in diverse environments (rn01120)

[Orthologs]
2,4-didehydro-3-deoxy-L-rhamnonate hydrolase [EC:3.7.1.26] (K18336)
